Microbial production of isoquinoline alkaloids as plant secondary metabolites based on metabolic engineering research
Microbial production of isoquinoline alkaloids as plant secondary metabolites based on metabolic engineering research. Fumihiko SATO, et al. Proc Jpn Acad Ser B Phys Biol Sci. 2013 May 10;89(5):165-182. PMC3722365, F2

Some unique reactions catalyzed by P450 enzymes found in the IQA pathway. CYP719A1 from C. japonica catalyzes the oxidative cyclization of an ortho-hydroxymethoxy-substituted aromatic ring (i.e. methylenedioxy bridge formation) and converts only tetrahydrocolumbamine to (S)-tetrahydroberberine. CjCYP80G2 not only catalyzes the intramolecular C-C phenol coupling reaction and converts (S)-reticuline to (S)-corytuberine, but also 4-O-demethylates codamine to form the demethylated product. The reaction mechanism has been discussed in the text.
